Organism: Homo sapiens

Subunits
Epidermal growth factor receptor (EGFR, UniProt P00533), EC 2.7.10.1. Isoform 2 may act as an antagonist of EGF action
Epidermal growth factor receptor substrate 15 (EPS15, UniProt P42566). Involved in cell growth regulation. May be involved in the regulation of mitogenic signals and control of cell proliferation. Involved in the internalization of ligand-inducible receptors of the receptor tyrosine kinase (RTK) type, in particular EGFR. Plays a role in the assembly of clathrin-coated pits (CCPs). Acts as a clathrin adapter required for post-Golgi trafficking. Seems to be involved in CCPs maturation including invagination or budding. Involved in endocytosis of integrin beta-1 (ITGB1) and transferrin receptor (TFR); internalization of ITGB1 as DAB2-dependent cargo but not TFR seems to require association with DAB2.
E3 ubiquitin-protein ligase parkin (PARK2, UniProt O60260), EC 6.3.2.-. Functions within a multiprotein E3 ubiquitin ligase complex, catalyzing the covalent attachment of ubiquitin moieties onto substrate proteins. These substrates include SYT11, CCNE1, GPR37, STUB1, a 22 kDa O-linked glycosylated isoform of SNCAIP, SEPT5 and AIMP2. May play a more general role in the ubiquitin proteasomal pathway by participating in the removal and/or detoxification of abnormally folded or damaged protein. Limits the production of reactive oxygen species (ROS). Loss of this ubiquitin ligase activity appears to be the mechanism underlying pathogenesis of PARK2. May protect neurons against alpha synuclein toxicity, proteasomal dysfunction, GPR37 accumulation, and kainate-induced excitotoxicity. May play a role in controlling neurotransmitter trafficking at the presynaptic terminal and in calcium-dependent exocytosis. Regulates cyclin E during neuronal apoptosis. May represent a tumor suppressor gene

Enzyme or complex: PARK2-EPS15-EGFR